Possible Homo sapiens genes, matched automatically to the figure's text: CTSL, NLN, HPPD, HPD, FGF4, SULT2A1, SLC26A4, PTGDS

Caption: The connection among the methylerythritol 4-phosphate isoprenoid pathway, plastoquinone biosynthesis, and carotenoid production within plastids. The methylerythritol 4-phosphate pathway provides the universal five-carbon precursors isopentenyl pyrophosphate and dimethylallyl pyrophosphate, which combine to form geranylgeranyl pyrophosphate, a key substrate shared by both carotenoid and plastoquinone biosynthesis. The gene identified by extreme phenotype genome-wide association study, 4-hydroxyphenylpyruvate dioxygenase, catalyzes the formation of homogentisate, an essential precursor for plastoquinone. Plastoquinone acts as an important electron acceptor for phytoene desaturase and zeta-carotene desaturase, enzymes required to convert colorless phytoene into colored carotenoids. Therefore, HPPD indirectly promotes beta-carotene accumulation by sustaining the plastoquinone pool necessary for these desaturation steps. Arrows indicate the biosynthetic flow and dashed boxes highlight major branches of the pathway
Paper: Pooled extreme-phenotype genome-wide association study XP-GWAS reveals an association between 4-hydroxyphenylpyruvate dioxygenase and β-carotene variation in Capsicum annuum. Mesfin Haile, et al. PeerJ. 2026;14(NA). PMC13092231, F5
Pathway figure: Proposed metabolic relationship between 4-hydroxyphenylpyruvate dioxygenase and Beta-carotene accumulation in C. annuum
